Organism: Homo sapiens

Complexes listed under this subunit:
1. [this subunit] x2 [PDB; PDB:6ff8]
2. [this subunit] x3, ANKRD27 x3 [PDB; PDB:4cz2, PDB:4cym]

Subunit: RAB32